Reaction class: C1a-C2c:*+*-X+X:C5a-C2c; C5a-C2c:O5a+*-*+C6a:C1a+C8y-C2c+C8y
KEGG reaction class RC02900 (atom-type changes at the reaction centre, the different atoms and the matched atoms)

Substrate-product pairs
* 2-(4'-Chlorophenyl)-3,3-dichloropropenoate / 4-Chloroacetophenone

Reactions
* 2-(4'-Chlorophenyl)-3,3-dichloropropenoate <=> 4-Chloroacetophenone (R05480)
